Organism: Arabidopsis thaliana
EC: 2.1.2.1

Function
Catalyzes the interconversion of serine and glycine.

Reactions catalysed
L-Serine + Tetrahydrofolic acid => Water + Glycine + 5,10-Methylene-THF

Enzyme or complex: Serine hydroxymethyltransferase, mitochondrial (Serine hydroxymethyltransferase 6, SHM6, UniProt Q9LM59)